Transcription factor: CC2D1A (coiled-coil and C2 domain containing 1A)
Species: Homo sapiens
Database: OmniPath curated transcription factor targets

Targets, with the resources that list them (1):
- HTR1A (5-hydroxytryptamine receptor 1A): CollecTRI, GOA, NTNU.Curated, SIGNOR, TFactS; PMID 12917378, 14756806, 20171170
